Caption: Schematic of chlamydial iron acquisition. Solid black arrows denote iron trafficking pathways of the host whereas dashed-line arrows indicate possible mechanisms of iron acquisition by Chlamydia. The depiction of endosome-associated Rab-family GTPases is not intended to be exhaustive and is based on the findings of Ouellette and Carabeo (). Ferric iron (Fe3+) is bound by apo-transferrin (Tf) and endocytosed upon recognition by the transferrin receptor (TfR). The holo-Tf-TfR complex proceeds into the early endosome, upon which TfR-containing endosomes acquire DMT1, STEAP3, and Rab5. Acidification of the early endosome potentiates the dissociation of Fe3+ from Tf, which can then be reduced to ferrous iron (Fe2+) by STEAP3. Fe2+, exported from the endosome by DMT1 into the cytoplasm, is shunted to ferritin for iron storage or incorporated into host iron metabolic processes such as the electron transport chain or TCA cycle. It is possible that labile Fe2+ is passively transported through the inclusion membrane and the chlamydial outer membrane to be sequestered in the periplasm and trafficked into the bacterial cell. A fraction of the TfR-containing endosomes will acquire Rab11 and Rab4, proceeding through the slow recycling endosomal pathway to be trafficked back to the eukaryotic plasma membrane. In an Chlamydia-infected cell, slow recycling Tf-containing endosomes associate with the chlamydial inclusion, where a “kiss & run” mechanism may deliver free ferric or ferrous iron into the inclusion lumen. Novel siderophores, siderophore receptors or porins may function to traffic iron to the periplasm. This outer membrane transport may be dependent upon TonB-like energy transduction, given that Chlamydia possess ExbB and ExbD homologs. Once inside the periplasm, Fe3+ can be bound by YtgA and shuttled to the membrane permease likely formed by YtgC and YtgD. ATP hydrolysis mediated by YtgB likely provides the energy to import iron into the chlamydial cytosol. The reduction of Fe3+ to biologically useful Fe2+ may be performed by an unidentified ferrireductase. Upon acquisition of Fe2+, Chlamydia can then incorporate iron into the electron transport chain via porphyrin biosynthesis, divert iron to Fe-S cluster biosynthesis or utilize iron in other metabolic processes.
Paper: Ironing Out the Unconventional Mechanisms of Iron Acquisition and Gene Regulation in Chlamydia. Nick D. Pokorzynski, et al. Front Cell Infect Microbiol. 2017;7:394. PMC5599777, F1
Pathway figure: Chlamydial iron acquisition
